Drug: Sumatriptan (JAN/USP/INN)
KEGG drug D00451
Also called: Imigran (TN); Imitrex (TN)

Properties
- Formula: C14H21N3O2S
- Exact mass: 295.1354
- Mol weight: 295.40

Efficacy
- Antimigraine, Vasoconstrictor, Serotonin receptor agonist

Targets
- HTR1B
- HTR1D

Pathways of the targets
- Neuroactive ligand-receptor interaction (hsa04080)
- Serotonergic synapse (hsa04726)

Metabolism
- Enzyme: MAOA

Class
- Analgesic
- DG01484  5-HT1B-receptor agonist
- DG01485  5-HT1D-receptor agonist
- DG01518  5-HT1B/1D-receptor agonist
- DG01943  Triptan
- Metabolizing enzyme substrate
- DG02917  MAO substrate
- DG03178  MAOA substrate

Classification
- Anatomical Therapeutic Chemical (ATC) classification > N NERVOUS SYSTEM > N02 ANALGESICS > N02C ANTIMIGRAINE PREPARATIONS > N02CC Selective serotonin (5HT1) agonists > N02CC01 Sumatriptan
- USP drug classification > Antimigraine Agents > Serotonin (5-HT) Receptor Agonists > Sumatriptan
- Therapeutic category of drugs in Japan > 2  Agents affecting individual organs > 21  Cardiovascular agents > 216  Vasoconstrictors > 2160  Vasoconstrictors
- Drug groups > Analgesic > DG01484  5-HT1B-receptor agonist > DG00836  Sumatriptan
- Drug groups > Analgesic > DG01485  5-HT1D-receptor agonist > DG00836  Sumatriptan
- Drug groups > Analgesic > DG01518  5-HT1B/1D-receptor agonist > DG00836  Sumatriptan
- Drug groups > Analgesic > DG01943  Triptan > DG00836  Sumatriptan
- Drug groups > Metabolizing enzyme substrate > DG02917  MAO substrate > DG03178  MAOA substrate > DG00836  Sumatriptan
- Target-based classification of drugs > G Protein-coupled receptors > Rhodopsin family > Serotonin > HTR1B
- Target-based classification of drugs > G Protein-coupled receptors > Rhodopsin family > Serotonin > HTR1D
- Drug metabolizing enzymes and transporters [br08309.html] > Drug metabolizing enzymes

Comment
- Triptans
- Same as: C07319
- Therapeutic category: 2160
- ATC code: N02CC01
- Chemical structure group: DG00836
- Product (DG00836): D00451<JP/US> D00676<JP/US>
- Product (mixture): D11577<US>

Cross-references
- CAS: 103628-46-2
- PubChem: 7847517
- LigandBox: D00451
- NIKKAJI: J128.634J
